Homocysteine metabolic pathway in mammals
Potential of Chlorella as a Dietary Supplement to Promote Human Health. Tomohiro Bito, et al. Nutrients. 2020 Sep;12(9):2524. PMC7551956, F2

Homocysteine metabolic pathway in mammals. Abbreviations: B6, vitamin B6; B12, vitamin B12; CBS, cystathionine β-synthetase; DHF, dihydrofolate; MS, cobalamin-dependent methionine synthase; SAM, S-adenosyl methionine; SAH, S-adenosyl homocysteine; THF, tetrahydrofolate.
